Pathway: phosphatidylethanolamine biosynthesis
Organism: Bacillus cereus (strain AH187)

Class: Phospholipid metabolism

Sub-pathway: phosphatidylethanolamine from CDP-diacylglycerol
Step 2 of 2: Phosphatidylserine decarboxylase proenzyme, gene psd (BCAH187_A4471), UniProt B7HPN7, EC 4.1.1.65
  a 1,2-diacyl-sn-glycero-3-phospho-L-serine + H(+) = a 1,2-diacyl-sn-glycero-3-phosphoethanolamine + CO2 [RHEA:20828]
  Cofactors: pyruvate
  Location: Cell membrane; Peripheral membrane protein
  Function: Catalyzes the formation of phosphatidylethanolamine (PtdEtn) from phosphatidylserine (PtdSer).
  Evidence for the pathway: by sequence model
